Gene list: KRINKE_SA-TREATMENT_UNFOLDED-PROTEIN_UP
Species: Arabidopsis thaliana
Database: PlantGSEA
Description: Induced-Overlap between SA-regulated and unfolded protein response-regulated transcriptomes. (TableS2 PubmedID:17496105)

Salicylic acid (SA) has a central role in defense against pathogen attack. In addition, its role in such diverse processes as germination, flowering, senescence, and thermotolerance acquisition has been documented. However, little is known about the early signaling events triggered by SA. Using Arabidopsis (Arabidopsis thaliana) suspension cells as a model, it was possible to show by in vivo metabolic phospholipid labeling with 33Pi that SA addition induced a rapid and early (in few minutes) decrease in a pool of phosphatidylinositol (PI). This decrease paralleled an increase in PI 4-phosphate and PI 4,5-bisphosphate. These changes could be inhibited by two different inhibitors of type III PI 4-kinases, phenylarsine oxide and 30 ¦ÌM wortmannin; no inhibitory effect was seen with 1 ¦ÌM wortmannin, a concentration inhibiting PI 3-kinases but not PI 4-kinases. We therefore undertook a study of the effects of wortmannin on SA-responsive transcriptomes. Using the Complete Arabidopsis Transcriptome MicroArray chip, we could identify 774 genes differentially expressed upon SA treatment. Strikingly, among these genes, the response to SA of 112 of them was inhibited by 30 ¦ÌM wortmannin, but not by 1 ¦ÌM wortmannin
Authors: Liming Lai and Xijin Ge
Collection: Literature

Genes (90):
- AT5G50460 (secE/sec61-gamma protein transport protein)
- IBR10 (indole-3-butyric acid response 10)
- GPT (UDP-glcnac-adolichol phosphate glcnac-1-p-transferase)
- PDIL2-2 (PDI-like 2-2)
- TCP9 (TCP family transcription factor)
- PDIL1-1 (PDI-like 1-1)
- ECA4 (endomembrane-type CA-ATPase 4)
- p24beta2 (emp24/gp25L/p24 family/GOLD family protein)
- HB1 (hemoglobin 1)
- AT1G27330 (Ribosome associated membrane protein RAMP4)
- AT1G27350 (Ribosome associated membrane protein RAMP4)
- AT2G21210 (SAUR-like auxin-responsive protein family)
- NF-YC2 (nuclear factor Y, subunit C2)
- BIP1 (heat shock protein 70 (Hsp 70) family protein)
- AT1G31130 (polyadenylate-binding protein 1-B-binding protein)
- CNX1 (calnexin 1)
- P58IPK (DnaJ P58IPK-like protein)
- CRT1b (calreticulin 1b)
- AT5G42420 (Nucleotide-sugar transporter family protein)
- AT5G18090 (AP2/B3-like transcriptional factor family protein)
- SEC61 BETA (Preprotein translocase Sec, Sec61-beta subunit protein)
- EICBP.B (ethylene induced calmodulin binding protein)
- PPCK1 (phosphoenolpyruvate carboxylase kinase 1)
- SARA1A (secretion-associated RAS super family 1)
- UNE5 (thioredoxin family protein)
- TBL26 (TRICHOME BIREFRINGENCE-LIKE 26)
- AT5G67490 (succinate dehydrogenase assembly factor)
- VHA-A1 (vacuolar proton ATPase A1)
- SDF2 (stromal cell-derived factor 2-like protein precursor)
- AT2G41410 (Calcium-binding EF-hand family protein)
- AT1G29060 (Target SNARE coiled-coil domain protein)
- AT4G16660 (heat shock protein 70 (Hsp 70) family protein)
- ATERDJ2B (DnaJ / Sec63 Brl domains-containing protein)
- SEC22 (Synaptobrevin family protein)
- SS3 (strictosidine synthase 3)
- AT4G19880 (Glutathione S-transferase family protein)
- GATA1 (GATA transcription factor 1)
- AT5G14890 (potassium transporter)
- ROC7 (rotamase CYP 7)
- BIP3 (Heat shock protein 70 (Hsp 70) family protein)
- AT4G26400 (RING/U-box superfamily protein)
- HPL1 (hydroperoxide lyase 1)
- AT1G67360 (Rubber elongation factor protein (REF))
- Hsp70-2 (Heat shock protein 70 (Hsp 70) family protein)
- ERD9 (Glutathione S-transferase family protein)
- HSP90.1 (heat shock-like protein)
- AT4G24920 (secE/sec61-gamma protein transport protein)
- Hrd1B (RING/U-box superfamily protein)
- AT4G34630 (prostatic spermine-binding-like protein)
- AT2G35390 (Phosphoribosyltransferase family protein)
- AT4G11800 (Calcineurin-like metallo-phosphoesterase superfamily protein)
- AT4G01810 (Sec23/Sec24 protein transport family protein)
- PHF1 (phosphate transporter traffic facilitator1)
- GolS1 (galactinol synthase 1)
- ARL (ARGOS-like protein)
- SVB (plant/protein (Protein of unknown function, DUF538))
- WRKY33 (WRKY DNA-binding protein 33)
- SPP
- DER2.1 (DERLIN-2.1)
- AT4G02880 (ELKS/Rab6-interacting/CAST family protein)
- EBS5 (HCP-like superfamily protein)
- ATAF2 (NAC (No Apical Meristem) domain transcriptional regulator superfamily protein)
- SHD (Chaperone protein htpG family protein)
- PDIL1-2 (PDI-like 1-2)
- CRT1a (calreticulin 1a)
- ECA1 (ER-type Ca2+-ATPase 1)
- AT2G34250 (SecY protein transport family protein)
- NUDT7 (MutT/nudix family protein)
- CYTC-2 (cytochrome c-2)
- PI4K GAMMA 4 (phosphoinositide 4-kinase gamma 4)
- AT5G07340 (Calreticulin family protein)
- AT5G39580 (Peroxidase superfamily protein)
- OS9 (ER lectin-like protein)
- AT4G29520 (nucleophosmin)
- AT2G18190 (P-loop containing nucleoside triphosphate hydrolases superfamily protein)
- ORS1 (ORGAN SIZE-like protein)
- BI1 (BAX inhibitor 1)
- RHL41 (C2H2-type zinc finger family protein)
- AT1G62020 (Coatomer, alpha subunit)
- TIN1 (tunicamycin induced protein)
- AT1G29310 (SecY protein transport family protein)
- VP2 (vacuolar H+-pyrophosphatase 2)
- IAGLU (indole-3-acetate beta-D-glucosyltransferase)
- AT3G51980 (ARM repeat superfamily protein)
- ARGAH2 (Arginase/deacetylase superfamily protein)
- BIP2 (Heat shock protein 70 (Hsp 70) family protein)
- AT3G22235 (cysteine-rich TM module stress tolerance protein)
- UTR1 (UDP-galactose transporter 1)
- PDIL2-3 (PDI-like 2-3)
- AT2G18690 (uncharacterized protein)
